Pathway: S-adenosyl-L-methionine biosynthesis
Organism: Bacillus cereus (strain AH820)

Class: Amino-acid biosynthesis

Sub-pathway: S-adenosyl-L-methionine from L-methionine
Step 1 of 1: S-adenosylmethionine synthase, gene metK (BCAH820_4886), UniProt B7JT32, EC 2.5.1.6
  L-methionine + ATP + H2O = S-adenosyl-L-methionine + phosphate + diphosphate [RHEA:21080]
  Cofactors: Mg(2+), K(+)
  Location: Cytoplasm
  Function: Catalyzes the formation of S-adenosylmethionine (AdoMet) from methionine and ATP. The overall synthetic reaction is composed of two sequential steps, AdoMet formation and the subsequent tripolyphosphate hydrolysis which occurs prior to release of AdoMet from the enzyme.
  Evidence for the pathway: by sequence model
